Olfr538 (MGI:MGI:3030372)
GO-CAM causal activity model. Organism: Mus musculus.

Annotated activities:
- Or13a24 acts causally upstream of or within sensory perception of smell [sequence alignment: PMID 14611657]
- Or13a24 acts causally upstream of or within G protein-coupled receptor signaling pathway [sequence alignment: PMID 14611657]
- Or13a24 has olfactory receptor activity [sequence alignment: PMID 14611657]
Other statements:
- Or13a24 (located in membrane) [sequence alignment: PMID 14611657]